A drug

## Properties
  Formula: C34H41N7O5
  Exact mass: 627.3169
  Mol weight: 627.73

## Efficacy
  Anticoagulant, Thrombin inhibitor

## Targets
  F2a

## Pathways of the targets
  Complement and coagulation cascades (hsa04610)
  Platelet activation (hsa04611)

## Metabolism
  Transporter: ABCB1

## Class
  Blood modifier agent
  DG01950  Antithrombotic agent
  DG01511  Thrombin inhibitor
  DG03320  Direct oral anticoagulant (DOAC)
  Transporter substrate
  DG01665  ABCB1 substrate

The drug described above: Dabigatran etexilate (USAN/INN)
KEGG drug D07144
Also called: Pradaxa (TN)

## Classification
  Anatomical Therapeutic Chemical (ATC) classification > B BLOOD AND BLOOD FORMING ORGANS > B01 ANTITHROMBOTIC AGENTS > B01A ANTITHROMBOTIC AGENTS > B01AE Direct thrombin inhibitors > B01AE07 Dabigatran etexilate
  Drug groups > Blood modifier agent > DG01950  Antithrombotic agent > DG01511  Thrombin inhibitor > DG00164  Dabigatran
  Drug groups > Blood modifier agent > DG01950  Antithrombotic agent > DG03320  Direct oral anticoagulant (DOAC) > DG00164  Dabigatran
  Drug groups > Transporter substrate > DG01665  ABCB1 substrate > DG00164  Dabigatran
  Target-based classification of drugs > Peptidases and inhibitors > Serine peptidases > Chymotrypsin family > F2a
  Drug metabolizing enzymes and transporters [br08309.html] > Drug transporters
  Prodrugs [br08324.html]

## Comment
  Active form of prodrug: Dabigatran
  Deep vein thrombosis after surgery, venous thromboembolic events, stroke prevention in atrial fibrillation
  ATC code: B01AE07
  Chemical structure group: DG00164
  Product (DG00164): D07082<JP/US>

## Cross-references
  CAS: 211915-06-9
  PubChem: 51091483
  LigandBox: D07144
  NIKKAJI: J2.566.951G
